Possible Homo sapiens genes, matched automatically to the figure's text: CR1, CR2, FRAT1, LRP6, LRP5, AXIN2, GSK3B, CTNNB1, APC, LEF1, TCF4

Caption: Working model for CUX1-induced malignant phenotype in gliomagenesis. Destruction complex was the essential step for β-catenin phosphorylation, meanwhile, the phosphorylated status of β-catenin was determined for its stability. In the Wnt-off state, β-catenin was recruited by the destruction complex and induced degradation in proteasome. However, in the state of Wnt-on, due to the disassembly of the destruction complex, β-catenin was accumulated in cytoplasm and then translocated into the nucleus. On the one hand, DNA-binding dynamics of CUX1 showed a cell cycle-dependent manner, our study found that glioma cells with CUX1 overexpression represented the accelerated entry into S phase and cell proliferation. On the other hand, we also found that transcription factor CUX1 could upregulate the expression of Axin2/β-catenin and activated Wnt/β-catenin signaling pathway to promoted the transcription of downstreamed cell motility-related genes (such as CyclinD1, C-Myc and MMP7) and progress of epithelial-mesenchymal transition (EMT), inducing the malignant phenotype during gliomagenesis.
Paper: CUX1 Facilitates the Development of Oncogenic Properties Via Activating Wnt/β-Catenin Signaling Pathway in Glioma. Fan Feng, et al. Front Mol Biosci. 2021;8:705008. PMC8377541, F8
Pathway figure: CUX1 Facilitates the Development of Oncogenic Properties Via Activating Wnt/Beta-Catenin Signaling Pathway in Glioma
